Ankrah2021 - Genome scale metabolic model of Drosophila gut microbe Lactobacillus plantarum (BioModels MODEL2002040006): Alanine metabolism
Organism: Lactiplantibacillus plantarum
3 reactions and 3 genes.

reaction | equation | compartment | EC | gene rule | PMID
Alanine racemase | L-Alanine <=> D-Alanine | cytoplasm | 5.1.1.1 | LpDm1_3098 or LpDm1_1916 | -
ALATA_Lr | L-Alanine + Pyridoxal <=> Pyridoxamine + Pyruvate | cytoplasm | 2.6.1.30 | non-geneassociatedreaction | -
L-alanine transaminase | 2-Oxoglutarate + L-Alanine <=> L-Glutamate + Pyruvate | cytoplasm | 2.6.1.2 | non-geneassociatedreaction | -

Genes: LpDm1_3098, LpDm1_1916, non-geneassociatedreaction